Compound: Isocaespitol
KEGG compound C17112

Properties
Formula: C15H25Br2ClO2
Exact mass: 429.9910
Mol weight: 432.62

Cross-references
CAS: 53915-39-2
PubChem: 96023585
KNApSAcK: C00011692
NIKKAJI: J10.827H
